Pathway: purine nucleoside salvage
Organism: Mycobacterium bovis (strain ATCC BAA-935 / AF2122/97)

Class: Purine metabolism

Member: Purine nucleoside phosphorylase, gene punA (BQ2027_MB3335), UniProt P0A539, EC 2.4.2.1
  a purine 2'-deoxy-D-ribonucleoside + phosphate = a purine nucleobase + 2-deoxy-alpha-D-ribose 1-phosphate [RHEA:36431]
